CWC15: pathway-derived functional interactions
Reactome functional interaction network. Organism: Homo sapiens.

CWC15 acts on [catalysis, same complex, shared input] C9ORF78, CACTIN, CASC3, CWC25, CWF19L2, DDX41, DHX35, DHX38, DHX8, FAM32A, FAM50A, GCFC2, GPATCH1, LENG1, MAGOH, MAGOHB, NKAP, NSRP1, PPIG, PPIL4, PPWD1, PRKRIP1, PRPF18, RBM8A, SDE2, SLU7, STEEP1, SYF2, TFIP11, UPF3B, WDR70, YJU2.
CWC15 acts on and is acted on by [catalysis, same complex, shared input] DHX15.
CWC15 is acted on by [catalysis, same complex, shared input] ACIN1, ALYREF, BUD13, CDC40, CHERP, DDX23, DDX39B, DDX42, DDX46, DDX5, DHX9, EFTUD2, FUS, GTF2F1, GTF2F2, HNRNPA1, HNRNPA2B1, HNRNPA3, HNRNPC, HNRNPD, HNRNPF, HNRNPH1, HNRNPH2, HNRNPK, HNRNPL, HNRNPM, HNRNPR, HNRNPU, MFAP1, MTREX, NCBP1, NCBP2, PCBP1, PCBP2, PHF5A, PNN, POLR2A, POLR2B, POLR2C, POLR2D, POLR2E, POLR2F, POLR2G, POLR2H, POLR2I, POLR2J, POLR2K, POLR2L, PQBP1, PRPF6, PRPF8, PTBP1, PUF60, RBM10, RBM17, RBMX, RBMX2, RNPS1, SAP18, SF3A1, SF3A2, SF3A3, SF3B1, SF3B2, SF3B3, SF3B4, SF3B5, SF3B6, SMNDC1, SNIP1, SNRNP200, SNRNP40, SNRPA1, SNRPB, SNRPB2, SNRPD1, SNRPD2, SNRPD3, SNRPE, SNRPF, SNRPG, SNRPN, SRRM1, SRRM2, SRRT, SRSF1, SRSF10, SRSF11, SRSF12, SRSF2, SRSF3, SRSF4, SRSF5, SRSF6, SRSF7, SRSF8, SRSF9, TRA2B, TXNL4A, U2AF1, U2AF1L4, U2AF2, U2SURP, WBP11, YBX1.
CWC15 is acted on by [catalysis, shared input] IK, PRPF38A, SMU1, TCERG1, UBL5, WBP4, ZMAT2.
CWC15 is functionally linked, without direction, to [same complex, shared input] AQR, BUD31, CCDC12, CRNKL1, CWC22, CWC27, DHX16, EIF4A3, GPKOW, ISY1, PPIE, PPIL1, PPIL2, PPIL3, PRCC, RBM22, RNF113A, SNW1, XAB2, ZNF830.
CWC15 is functionally linked, without direction, to [same complex] BCAS2, CCAR1, CD2BP2, CDC5L, CLP1, CPSF1, CPSF2, CPSF3, CPSF4, CPSF6, CPSF7, CSTF1, CSTF2, CSTF2T, CSTF3, CTNNBL1, DNAJC8, ELAVL1, ELAVL2, FIP1L1, HNRNPA0, HNRNPUL1, HSPA8, NUDT21, PABPN1, PAPOLA, PCF11, PLRG1, PRPF19, RBM5, SUGP1, SYMPK, WDR33.